Pathway: enterobacterial common antigen biosynthesis
Organism: Escherichia coli O1:K1 / APEC

Class: Bacterial outer membrane biogenesis

Member: TDP-N-acetylfucosamine:lipid II N-acetylfucosaminyltransferase, gene wecF (Ecok1_37580), UniProt A1AHW2, EC 2.4.1.325
  beta-D-ManNAcA-(1->4)-alpha-D-GlcNAc-di-trans,octa-cis-undecaprenyl diphosphate + dTDP-4-acetamido-4,6-dideoxy-alpha-D-galactose = alpha-D-FucNAc4-(1->4)-beta-D-ManNAcA-(1->4)-D-GlcNAc-undecaprenyl diphosphate + dTDP + H(+) [RHEA:28759]
  Location: Cell inner membrane; Peripheral membrane protein
  Function: Catalyzes the synthesis of Und-PP-GlcNAc-ManNAcA-Fuc4NAc (Lipid III), the third lipid-linked intermediate involved in ECA synthesis.
  Evidence for the pathway: by sequence model
Member: UDP-N-acetyl-D-mannosaminuronic acid transferase, gene wecG (Ecok1_37600), UniProt A1AHW4, EC 2.4.1.180
  UDP-N-acetyl-alpha-D-mannosaminouronate + N-acetyl-alpha-D-glucosaminyl-di-trans,octa-cis-undecaprenyl diphosphate = beta-D-ManNAcA-(1->4)-alpha-D-GlcNAc-di-trans,octa-cis-undecaprenyl diphosphate + UDP + H(+) [RHEA:28366]
  Evidence for the pathway: by sequence model
Member: Probable ECA polymerase, gene wzyE (Ecok1_37590), UniProt A1AHW3
  Location: Cell inner membrane; Multi-pass membrane protein
  Function: Probably involved in the polymerization of enterobacterial common antigen (ECA) trisaccharide repeat units.
  Evidence for the pathway: by sequence model
